MNXR119981: phosphoinositide phospholipase C

Reaction: 1D-myo-inositol 1-phosphate (MNXM1364687) + H(+) (MNXM1) + a 1,2-diacyl-sn-glycerol (MNXM738562) = phosphatidylinositol 40:3(1-) (MNXM730327) + H2O (WATER)
Mass and charge balanced.
Compounds:
- 1D-myo-inositol 1-phosphate (MNXM1364687; chebi:58433), C6H11O9P, charge -2, SMILES O=P([O-])([O-])O[C@@H]1[C@H](O)[C@H](O)[C@@H](O)[C@H](O)[C@H]1O
- H(+) (MNXM1; mnx:PROTON), H, charge 1, SMILES [H+]
- a 1,2-diacyl-sn-glycerol (MNXM738562; metacycM:DIACYLGLYCEROL), C5H6O5*2, charge 0, SMILES [*]C(=O)OC[C@H](CO)OC([*])=O
- phosphatidylinositol 40:3(1-) (MNXM730327; chebi:132692), C11H16O13P*2, charge -1, SMILES [*]C(=O)OC[C@H](COP(=O)([O-])O[C@@H]1[C@H](O)[C@H](O)[C@@H](O)[C@H](O)[C@H]1O)OC([*])=O
- H2O (WATER; mnx:WATER), H2O, charge 0, SMILES [H]O[H]
EC numbers: 3.1.4.11 (phosphoinositide phospholipase C)

The same reaction in each source database:
- MetaCyc RXN-16261: a 1-phosphatidyl-1D-myo-inositol + H2O => a 1,2-diacyl-sn-glycerol + 1D-myo-inositol 1-monophosphate + H+
